# leucine-rich repeat LGI family member 4
KEGG ortholog K25430
Symbol: LGI4

[Diseases]
- Arthrogryposis multiplex congenita (H02299)
- Arthrogryposis multiplex congenita, neurogenic, with myelin defect (H02358)

[Functional classification]
- KEGG Orthology (KO) > Not Included in Pathway or Brite > Unclassified: signaling and cellular processes > Signaling proteins

[Genes in model organisms]
- Homo sapiens (human): LGI4
- Mus musculus (house mouse): Lgi4
- Rattus norvegicus (rat): Lgi4

[References]
- Bermingham JR Jr et al. The claw paw mutation reveals a role for Lgi4 in peripheral nerve development. Nat Neurosci 9:76-84 (2006) doi:10.1038/nn1598
